(Gal)2 (GalNAc)3 (Neu5Ac)1 (Neu5Gc)1
KEGG glycan G04793

Properties:
* Mass: 1550.4
* Composition: (Gal)2 (GalNAc)3 (Neu5Ac)1 (Neu5Gc)1

Cross-references:
* CCSD
* GlyTouCan: G56796JJ
* JCGGDB: JCGG-STR011204
